K075 compound
Homo sapiens, Comparative Toxicogenomics Database, MeSH C518856

K075 compound results in decreased activity of protein:
- ACHE (PMID 26210933)

Interactions in context:
- K075 compound inhibits the reaction [cyclohexyl methylphosphonofluoridate results in decreased activity of ACHE protein] (PMID 26210933)
- K075 compound inhibits the reaction [Paraoxon results in decreased activity of ACHE protein] (PMID 26210933)
- K075 compound inhibits the reaction [tabun results in decreased activity of ACHE protein] (PMID 26210933)
